enabled by CPX-1940 Scer
Organism: Saccharomyces cerevisiae S288C
Type: Gene Ontology causal activity model
Gene products: CPX-1940

Other statements:
- CPX-1940 (located in cis-Golgi network) [PMID 11239471]
- CPX-1940 (located in endoplasmic reticulum) [PMID 11239471]